Role of second messengers in netrin-1 signaling

Organism: Homo sapiens
Source: Reactome R-HSA-418890

The levels of second messengers such as Ca+2, cAMP and cGMP may regulate the response of the growth cone to a particular cue. Netrin-1 as a guidance molecule depends on intracellular Ca+2 concentration, coactivation of PI3K and PLCgamma, and the type of response depends on the levels of cAMP.
Netrin first stimulates its receptor DCC, resulting in the activation of the enzyme phospholipase C. This then produces the messenger molecules, inositol-1,4,5-trisphosphate (IP3) and DAG, which in turn causes the release of Ca+2 from intracellular stores. Ca+2 release from the stores then activates TRPC channels on the cell surface. DAG activates TRPC3 and TRPC6 in a direct, membrane delimited manner, and IP3 may activate TRPC channels by depleting the ER Ca+2 levels.
PMID: 15758951, 15880110, 18471901

Parent pathway: Netrin-1 signaling

Steps in order:

(1) PITPalpha binds DCC
Inputs: NTN1:DCC oligomer [plasma membrane] + PITPNA [cytosol]
Outputs: NTN1:DCC:PITPNA [plasma membrane]
DCC interacts directly with PITPalpha and this interaction is enhanced in the presence of Netrin-1. The interaction of DCC with PITPalpha requires the carboxy-terminal dmain of both the proteins. PITPalpha signaling pathway is important for netrin-1 mediated axon outgrowth. Netrin-1 activates PITPalpha to regulate local phosphoinositide (PI) synthesis, which is important for PI3K dependent neurite elongation.
Where:
  NTN1:DCC oligomer = complex of DCC:NTN1, DCC
  DCC:NTN1 = complex of DCC, NTN1
  NTN1:DCC:PITPNA = complex of NTN1:DCC oligomer, PITPNA
PMID: 16321979, 16244667
Follows, from another pathway: Netrin-1 induced DCC clustering (in DCC mediated attractive signaling)
Leads to: step 2

(2) Phosphorylation of PLCgamma by Netrin-1
Inputs: PLCG1 [plasma membrane] + 4 ATP [cytosol]
Outputs: 4 ADP [cytosol] + p-PLCG1 [plasma membrane]
Activators (+): NTN1:DCC:PITPNA [plasma membrane]
Netrin-1-DCC mediated signaling rapidly phosphorylates PLCgamma. Netrin-1 mediated PLC activation depends on recruitment of PITPalpha to DCC. Stimulation of PLC signaling and hydrolysis of PIP2 by netrin-1 in neurons is time-dependent, with a maximal activity observed within 15 min of netrin-1 stimulation.
Where:
  p-PLCG1: with O4'-phospho-L-tyrosine at 472, O4'-phospho-L-tyrosine at 771, O4'-phospho-L-tyrosine at 783, O4'-phospho-L-tyrosine at 1253
PMID: 16321979
Leads to: step 3

(3) PIP2 hydrolysis
Inputs: PIP2 [plasma membrane] + H2O [cytosol]
Outputs: IP3 [cytosol] + DAGs [plasma membrane]
Catalyst: p-PLCG1 [plasma membrane], phosphatidylinositol-4,5-bisphosphate phospholipase C activity (EC 3.1.4.11)
PIP2 hydrolysis appers to be an important mechanism for netrin-1 mediated neurite elongation. Netrin-1 alone could not elicit hydrolysis of PIP2 but depends on the stimulation of DCC and PLCgamma.
Where:
  PIP2 = 1-phosphatidyl-1D-myo-inositol 4,5-bisphosphate(5-)
  IP3 = 1D-myo-inositol 1,4,5-trisphosphate(6-)
  DAGs = diglyceride
Leads to: step 4

(4) Activation of TRPC channels by Netrin-1
Inputs: TRPC channels
Outputs: Activated TRP channels
Location: plasma membrane
Activators (+): DAGs
Netrin-1, through its activation of DCC, triggers TRPC channel mediating the Ca+2 influx that is required for the growth cone turning. The effect of netrin-1 on TRP currents in the neurons is studied in Xenopus. In cultured Xenopus spinal neurons, Netrin-1 evoked Ca+2 influx and a depolarizing, TRPC-like current in both soma and growth cones. Inhibition of the Xenopus homologue of mammalian TRPC1 (XTRPC1) prevented Ca+2 influx, TRPC-like current activation and the chemotropic turning of the growth cone in response to a gradient of Netrin-1.
Netrin-1 receptor signalling to TRPC channels is mediated via hydrolysis of PIP2 by PLCgamma which then activates TRPC channel activity through IP3 and DAG.
Where:
  TRPC channels = complex of TRPC1+4/5, TRPC3/6/7
  TRPC1+4/5 = complex of TRPC4/5, TRPC1
  TRPC4/5 = any of TRPC4, TRPC5
  TRPC3/6/7 = any of TRPC3(1-848), TRPC7, TRPC6
  Activated TRP channels = complex of TRPC1+4/5, TRPC3/6/7
PMID: 12857742, 18471901

Members (10): DCC, NTN1, PITPNA, PLCG1, TRPC1, TRPC3, TRPC4, TRPC5, TRPC6, TRPC7